MNXR157015: Exchange of PheGlnPhe

Reaction: Phenylalanyl-Glutaminyl-Phenylalanine (MNXM744833) [side 1] = Phenylalanyl-Glutaminyl-Phenylalanine (MNXM744833) [side 2]
Mass and charge balanced. Transport between compartments.

The same reaction in each source database:
- BiGG EX_pheglnphe_e (Exchange of PheGlnPhe): Phenylalanyl-Glutaminyl-Phenylalanine [model boundary] = Phenylalanyl-Glutaminyl-Phenylalanine [extracellular]
